EC 2.3.1.15: glycerol-3-phosphate 1-O-acyltransferase (BRENDA) (part 3 of 8)
Reaction: acyl-CoA + sn-glycerol 3-phosphate = CoA + 1-acyl-sn-glycerol 3-phosphate

Yamada, K.; Okuyama, H.; Endo, Y.; Ikezawa, H. Acyltransferase systems involved in phospholipid metabolism in Saccharomyces cerevisiae (1977), Arch. Biochem. Biophys., 183, 281-289.
Organisms: Saccharomyces cerevisiae, Saccharomyces cerevisiae OC-2
Protein: OC-2 [Saccharomyces cerevisiae, Saccharomyces cerevisiae OC-2]
Substrates and products: acyl-CoA + sn-glycerol 3-phosphate -> CoA + 1-acyl-sn-glycerol 3-phosphate (broad specificity) [Saccharomyces cerevisiae, Saccharomyces cerevisiae OC-2]; myristoyl-CoA + sn-glycerol 3-phosphate -> CoA + 1-myristoyl-sn-glycerol 3-phosphate (i.e. tetradecanoyl-CoA) [Saccharomyces cerevisiae, Saccharomyces cerevisiae OC-2]; oleoyl-CoA + sn-glycerol 3-phosphate -> CoA + 1-oleoyl-sn-glycerol 3-phosphate [Saccharomyces cerevisiae, Saccharomyces cerevisiae OC-2]; palmitoyl-CoA + sn-glycerol 3-phosphate -> CoA + 1-palmitoyl-sn-glycerol 3-phosphate [Saccharomyces cerevisiae, Saccharomyces cerevisiae OC-2]; stearoyl-CoA + sn-glycerol 3-phosphate -> CoA + 1-stearoyl-sn-glycerol 3-phosphate [Saccharomyces cerevisiae, Saccharomyces cerevisiae OC-2]
Localisation: microsome [Saccharomyces cerevisiae]; mitochondrion [Saccharomyces cerevisiae]

Yet, S.F.; Lee, S.; Hahm, Y.T.; Sul, H.S. Expression and identification of p90 as the murine mitochondrial glycerol-3-phosphate acyltransferase (1993), Biochemistry, 32, 9486-9491.
Organisms: Mus musculus
Substrates and products: oleoyl-CoA + sn-glycerol 3-phosphate -> CoA + 1-oleoyl-sn-glycerol 3-phosphate; palmitoyl-CoA + sn-glycerol 3-phosphate -> CoA + 1-palmitoyl-sn-glycerol 3-phosphate (recombinant mitochondrial acyltransferase prefers palmitoyl-CoA over oleoyl-CoA)
KM: 0.02 mM for palmitoyl-CoA (recombinant mitochondrial acyltransferase); 0.02 mM for oleoyl-CoA (recombinant mitochondrial acyltransferase)
Localisation: mitochondrion
Source tissue: adipocyte (mitochondrial acyltransferase); liver (mitochondrial acyltransferase)
Cloning: expression of mitochondrial enzyme in CHO cells

Mitchell, J.R.D.; Saggerson, E.D. A study of glycerolphosphate acyltransferase in rat liver mitochondria - submitochondrial localization and some properties of the solubilized enzyme (1994), Int. J. Biochem., 26, 181-187.
Organisms: Rattus norvegicus
Inhibitors (-): N-ethylmaleimide (4 mM, approx. 50% inhibition of the solubilized acyltransferase, membrane-bound enzyme is not inhibited)
KM: solubilization increases Km of mitochondrial acyltransferase for glycerol 3-phosphate
Localisation: mitochondrial inner membrane (significant acyltransferase activity in inner membrane); mitochondrial outer membrane
Stability: 1 mM dithiothreitol stabilizes solubilized enzyme

Vancura, A.; Haldar, D. Purification and characterization of glycerophosphate acyltransferase from rat liver mitochondria (1994), J. Biol. Chem., 269, 27209-27215.
Organisms: Rattus norvegicus
Substrates and products: myristoyl-CoA + sn-glycerol 3-phosphate -> CoA + 1-myristoyl-sn-glycerol 3-phosphate; oleoyl-CoA + sn-glycerol 3-phosphate -> CoA + 1-oleoyl-sn-glycerol 3-phosphate; stearoyl-CoA + sn-glycerol 3-phosphate -> CoA + 1-stearoyl-sn-glycerol 3-phosphate
Activators (+): cardiolipin (activation of reconstituted mitochondrial enzyme); Lubrol Px (above the critical micellar concentration); phosphatidylcholine (i.e. lecithin, activation of mitochondrial enzyme); phosphatidylethanolamine (activation of reconstituted mitochondrial acyl transferase); phosphatidylglycerol (highest activation of reconstituted mitochondrial acyltransferase in the presence of Lubrol PX); phosphatidylinositol (activation of mitochondrial enzyme); phosphatidylserine (activation of mitochondrial enzyme); Zwittergent 3-14 (above the critical micellar concentration)
Inhibitors (-): 3-[(3-cholamidopropyl)-dimethylammonio]-1-propanesulfonic acid (trivial name CHAPS, complete inhibition); cholate (complete inhibition); deoxycholate (complete inhibition); diacylglycerophosphate; Monoacylglycerophosphate
KM: 0.0031 mM for palmitoyl-CoA (mitochondrial acyl transferase reconstituted in 1,2-dioleoylphosphatidylglycerol); 0.006 mM for palmitoyl-CoA (mitochondrial acyl transferase reconstituted in asolectin); 0.0064 mM for stearoyl-CoA (mitochondrial acyl transferase reconstituted in 1,2-dioleoylphosphatidylglycerol); 0.007 mM for palmitoyl-CoA (mitochondrial acyl transferase reconstituted in 1,2-dipalmitoylphosphatidylglycerol); 0.0084 mM for oleoyl-CoA (mitochondrial acyl transferase reconstituted in 1,2-dioleoylphosphatidylglycerol); 0.011 mM for stearoyl-CoA (mitochondrial acyl transferase reconstituted in asolectin); 0.012 mM for myristoyl-CoA (mitochondrial acyl transferase reconstituted in 1,2-dioleoylphosphatidylglycerol); 0.013 mM for stearoyl-CoA (mitochondrial acyl transferase reconstituted in 1,2-dipalmitoylphosphatidylglycerol); 0.013 mM for oleoyl-CoA (mitochondrial acyl transferase reconstituted in asolectin); 0.015 mM for oleoyl-CoA (mitochondrial acyl transferase reconstituted in 1,2-dipalmitoylphosphatidylglycerol); 0.016 mM for myristoyl-CoA (mitochondrial acyl transferase reconstituted in 1,2-dipalmitoylphosphatidylglycerol); 0.016 mM for myristoyl-CoA (mitochondrial acyl transferase reconstituted in asolectin); 0.46 mM for glycerol 3-phosphate (mitochondrial acyl transferase reconstituted in 1,2-dioleoylphosphatidylglycerol); 0.82 mM for glycerol 3-phosphate (mitochondrial acyl transferase reconstituted in asolectin); 0.93 mM for glycerol 3-phosphate (mitochondrial acyl transferase reconstituted in 1,2-dipalmitoylphosphatidylglycerol)
Specific activity: 0.043 µmol/min/mg (mitochondrial acyltransferase reconstituted in asolectin); 0.19 µmol/min/mg (mitochondrial acyltransferase reconstituted in phosphatidylglycerol/phosphatidylethanolamine mixture)
Localisation: mitochondrial outer membrane
Source tissue: liver
Subunits: monomer (1 * 85000, mitochondrial acyltransferase, SDS-PAGE)
Molecular weight: 85000 Da (1 * 85000, mitochondrial acyltransferase, SDS-PAGE); 95000-105000 Da (mitochondrial acyltransferase, gel filtration)
Purification: mitochondrial acyltransferase, Bio-Gel HAT, Rotofor, Sephacryl S-300
Renaturation: reconstitution in asolection or phosphatidylglycerol/phosphatidylethanolamine mixture

Eccleston, V.S.; Harwood, J.L. Solubilization, partial purification and properties of acyl-CoA:glycerol-3-phosphate acyltransferase from avocado (Persea americana) fruit mesocarp (1995), Biochim. Biophys. Acta, 1257, 1-10.
Organisms: Persea americana
Substrates and products: acyl-CoA + sn-glycerol 3-phosphate -> CoA + 1-acyl-sn-glycerol 3-phosphate
KM: 0.1 mM for sn-glycerol 3-phosphate (CHAPS-solubilized acyl transferase)
Localisation: microsome (active site of acyl transferase is probably accesible to the cytoplasmic face of the endoplasmic reticulum, integral to membrane)
Source tissue: mesocarp
pH optimum: 7.4 (CHAPS-solubilized microsomal acyl transferase)
Purification: partial purification of microsomal acyl transferase on glycerophosphorylethanolamine affinity column

Yet, S.F.; Moon, Y.K.; Sul, H.S. Purification and reconstitution of murine mitochondrial glycerol-3-phosphate acyltransferase. Functional expression in baculovirus-infected insect cells (1995), Biochemistry, 34, 7303-7310.
Organisms: Mus musculus
Substrates and products: acyl-CoA + sn-glycerol 3-phosphate -> CoA + 1-acyl-sn-glycerol 3-phosphate (no activity with hexanoyl-CoA, enzyme prefers saturated fatty acyl-CoAs); palmitoyl-CoA + sn-glycerol 3-phosphate -> CoA + 1-palmitoyl-sn-glycerol 3-phosphate (best acyl-donor); stearoyl-CoA + sn-glycerol 3-phosphate -> CoA + 1-stearoyl-sn-glycerol 3-phosphate (less than 20% of activity with palmitoyl-CoA)
Inhibitors (-): recombinant mitochondrial acyl transferase, not inhibited by N-ethylmaleimide
KM: 0.67 mM for glycerol 3-phosphate (mitochondrial acyl transferase)
Specific activity: 0.192 µmol/min/mg (recombinant mitochondrial acyl transferase)
Localisation: mitochondrion
pH optimum: 6-8 (mitochondrial acyl transferase)
Cloning: expression of mitochondrial acyl transferase in Sf9 insect cells
Purification: recombinant His-tagged acyl transferase, Ni2+-affinity column
Renaturation: reconstitution effectiveness of phospholipids in descending order: crude soybean phosphatidylcholin, phosphatidylserine, phosphatidylinositol, phosphatidylethanolamine, cardiolipin

Wilkison, W.O.; Bell, R.M. sn-Glycerol-3-phosphate acyltransferase from Escherichia coli (1997), Biochim. Biophys. Acta, 1348, 3-9.
Organisms: Escherichia coli
Natural substrates and products: acyl-[acyl-carrier protein] + sn-glycerol 3-phosphate -> acyl-carrier protein + 1-acyl-sn-glycerol 3-phosphate (acyl-[acyl-carrier-protein] is probably the physiological substrate)
Substrates and products: acyl-CoA + sn-glycerol 3-phosphate -> CoA + 1-acyl-sn-glycerol 3-phosphate (preference for saturated fatty acyl-CoAs); palmitoyl-CoA + sn-glycerol 3-phosphate -> CoA + 1-palmitoyl-sn-glycerol 3-phosphate
Metals and ions: Mg2+
Activators (+): ATP (activation of acyltransferase in isolated membrane preparations); Phospholipids (absolutely required)
Inhibitors (-): phosphate
KM: 0.0046 mM for palmitoyl-CoA; 0.12 mM for glycerol 3-phosphate
Localisation: mitochondrial inner membrane (cytoplasmic side of inner membrane)

Murata, N.; Tasaka, Y. Glycerol-3-phosphate acyltransferase in plants (1997), Biochim. Biophys. Acta, 1348, 10-16.
Organisms: Arabidopsis thaliana, Cucurbita moschata, Persea americana, Pisum sativum, Solanum tuberosum, Spinacia oleracea, Cucumis sativus, Phaseolus vulgaris, Ricinus communis
Protein: cucumber [Cucumis sativus]; kidney bean [Phaseolus vulgaris]; castor bean [Ricinus communis]
Localisation: mitochondrion [Pisum sativum, Ricinus communis]
Source tissue: endosperm [Ricinus communis]
Cloning: chloroplast acyltransferase [Phaseolus vulgaris, Spinacia oleracea, Pisum sativum, Arabidopsis thaliana, Cucumis sativus]

Dircks, L.K.; Sul, H.S. Mammalian mitochondrial glycerol-3-phosphate acyltransferase (1997), Biochim. Biophys. Acta, 1348, 17-26.
Organisms: Cavia porcellus, Mus musculus, Rattus norvegicus
Source tissue: liver [Cavia porcellus, Mus musculus, Rattus norvegicus]
Cloning: cloning of cDNA [Mus musculus]

Ferri, S.R.; Toguri, T. Substrate specificity modification of the stromal glycerol-3-phosphate acyltransferase (1997), Arch. Biochem. Biophys., 337, 202-208.
Organisms: Cucurbita moschata, Spinacia oleracea
Substrates and products: oleoyl-CoA + sn-glycerol 3-phosphate -> CoA + 1-oleoyl-sn-glycerol 3-phosphate [Cucurbita moschata]; oleoyl-CoA + sn-glycerol 3-phosphate -> CoA + 1-oleoyl-sn-glycerol 3-phosphate (slight preference over palmitoyl-CoA) [Spinacia oleracea]; palmitoyl-CoA + sn-glycerol 3-phosphate -> CoA + 1-palmitoyl-sn-glycerol 3-phosphate [Spinacia oleracea]; palmitoyl-CoA + sn-glycerol 3-phosphate -> CoA + 1-palmitoyl-sn-glycerol 3-phosphate (stromal acyltransferase, preferred acyl-donor) [Cucurbita moschata]
KM: 0.083 mM for oleoyl-CoA (recombinant stromal acyltransferase) [Cucurbita moschata]; 0.1 mM for oleoyl-CoA (recombinant stromal acyltransferase) [Spinacia oleracea]; 0.14 mM for palmitoyl-CoA (recombinant stromal acyltransferase) [Cucurbita moschata]; 1.5 mM for palmitoyl-CoA (recombinant stromal acyltransferase) [Spinacia oleracea]
Localisation: chloroplast stroma [Spinacia oleracea, Cucurbita moschata]
Cloning: expression of stromal acyltransferase in Escherichia coli [Spinacia oleracea, Cucurbita moschata]

Dircks, L.K.; Ke, J.; Sul, H.S. A conserved seven amino acid stretch important for murine mitochondrial glycerol-3-phosphate acyltransferase activity. Significance of arginine 318 in catalysis (1999), J. Biol. Chem., 274, 34728-34734.
Organisms: Mus musculus
Protein: Gpam (Q61586)
Substrates and products: palmitoyl-CoA + sn-glycerol 3-phosphate -> CoA + 1-palmitoyl-sn-glycerol 3-phosphate
Inhibitors (-): cyclohexandione (50 mM, almost complete inhibition of mitochondrial acyltransferase); Phenylglyoxal (50 mM, approx. 70% inhibition of mitochondrial acyltransferase)
KM: 0.0032 mM for palmitoyl-CoA (R318A mutant mitochondrial acyltransferase); 0.0046 mM for palmitoyl-CoA (R318K mutant mitochondrial acyltransferase); 0.011 mM for palmitoyl-CoA (wild-type mitochondrial acyltransferase)
Localisation: mitochondrion
Variants: E315A (28% of wild-type mitochondrial acyltransferase activity); E315Q (47% of wild-type mitochondrial acyltransferase activity); F313A (17% of wild-type mitochondrial acyltransferase activity); F313Y (88% of wild-type mitochondrial acyltransferase activity); R278H (10% of wild-type mitochondrial acyltransferase activity); R278K (76% of wild-type mitochondrial acyltransferase activity); R279A (101% of wild-type mitochondrial acyltransferase activity); R279H (95% of wild-type mitochondrial acyltransferase activity); R279K (101% of wild-type mitochondrial acyltransferase activity); R318H (2.6% of wild-type mitochondrial acyltransferase activity); R318K (11% of wild-type mitochondrial acyltransferase activity)

Ganesh Bhat, B.; Wang, P.; Kim, J.H.; Black, T.M.; Lewin, T.M.; Fiedorek, F.T., Jr.; Coleman, R.A. Rat sn-glycerol-3-phosphate acyltransferase: molecular cloning and characterization of the cDNA and expressed protein (1999), Biochim. Biophys. Acta, 1439, 415-423.
Organisms: Escherichia coli, Rattus norvegicus
Protein: Gpam (P97564) [Rattus norvegicus]
Inhibitors (-): 2,3-Butanedione (5 mM, 54% and 21% inhibition of microsomal and mitochondrial acyltransferase respectively) [Rattus norvegicus]; aminophenylboronate (mixed-type inhibition of microsomal and mitochondrial acyltransferase vs. glycerol 3-phosphate) [Rattus norvegicus]; diethyldicarbonate (0.3 mM, approx. 67% inhibition of microsomal acyltransferase, approx. 40% inhibition of mitochondrial acyltransferase, approx. 60% inhibition of recombinant mitochondrial acyltransferase, activity is restored to approx 50% by hydroxylamine) [Rattus norvegicus]; Phenylglyoxal (1 mM, 88% and 59% inhibition of microsomal and mitochondrial acyltransferase, respectively; 1 mM, 88% and 59% inhibition of microsomal and mitochondrial acyltransferase, respectively) [Rattus norvegicus]
Ki: 2.9 mM for aminophenylboronate (microsomal acyltransferase) [Rattus norvegicus]; 8.2 mM for aminophenylboronate (mitochondrial acyltransferase) [Rattus norvegicus]; 10.3 mM for aminophenylboronate (recombinant mitochondrial acyltransferase) [Rattus norvegicus]
Localisation: mitochondrion [Rattus norvegicus]
Source tissue: liver [Rattus norvegicus]
Cloning: expression of mitochondrial acyltransferase in Sf21 insect cells [Rattus norvegicus]

Slabas, A.R.; Simon, W.R.; Schierer, T.; Kroon, J.; Fawcett, T.; Hayman, M.; Gilroy, J.; Nishida, I.; Murata, N.; Rafferty, J.; Turnbull, A.; Rice, D. Plant glycerol-3-phosphate-1-acyltransferase (GPAT): structure selectivity studies (2000), Biochem. Soc. Trans., 28, 677-679.
Organisms: Arabidopsis thaliana, Cucurbita moschata, Pisum sativum, Spinacia oleracea, Elaeis guineensis
Protein: oil palm [Elaeis guineensis]
Substrates and products: oleoyl-[acyl-carrier protein] + sn-glycerol 3-phosphate -> acyl-carrier protein + 1-oleoyl-sn-glycerol 3-phosphate [Spinacia oleracea, Pisum sativum]; oleoyl-[acyl-carrier protein] + sn-glycerol 3-phosphate -> acyl-carrier protein + 1-oleoyl-sn-glycerol 3-phosphate (oleoyl-[acyl-carrier-protein] is preferred over palmitoyl-[acyl-carrier-protein]) [Arabidopsis thaliana]; oleoyl-[acyl-carrier protein] + sn-glycerol 3-phosphate -> acyl-carrier protein + 1-oleoyl-sn-glycerol 3-phosphate (no preference over palmitoyl- acyl-carrier-protein) [Cucurbita moschata]; palmitoyl-[acyl-carrier protein] + sn-glycerol 3-phosphate -> acyl-carrier protein + 1-palmitoyl-sn-glycerol 3-phosphate [Spinacia oleracea, Pisum sativum, Arabidopsis thaliana, Cucurbita moschata]
Crystal structure: hanging-drop vapour diffusion, poly(ethylene glycol) 4000 as precipitant, 1.9 A resolution [Cucurbita moschata]
Cloning: expression in Escherichia coli [Pisum sativum, Arabidopsis thaliana, Elaeis guineensis]
Purification: recombinant acyltransferase, Mono Q [Spinacia oleracea, Pisum sativum, Arabidopsis thaliana, Cucurbita moschata, Elaeis guineensis]

Hayman, M.W.; Fawcett, T.; Schierer, T.F.; Simon, J.W.; Kroon, J.T.M.; Gilroy, J.S.; Rice, D.W.; Rafferty, J.; Turnbull, A.P.; Sedelnikova, S.E.; Slabas, A.R. Mutagenesis of squash (Cucurbita moschata) glycerol-3-phosphate acyltransferase (GPAT) to produce an enzyme with altered substrate selectivity (2000), Biochem. Soc. Trans., 28, 680-681.
Organisms: Arabidopsis thaliana, Cucurbita moschata
Substrates and products: oleoyl-CoA + sn-glycerol 3-phosphate -> CoA + 1-oleoyl-sn-glycerol 3-phosphate [Cucurbita moschata]; oleoyl-CoA + sn-glycerol 3-phosphate -> CoA + 1-oleoyl-sn-glycerol 3-phosphate (preferred over palmitoyl-CoA with a ratio of approx. 3:1) [Arabidopsis thaliana]; palmitoyl-CoA + sn-glycerol 3-phosphate -> CoA + 1-palmitoyl-sn-glycerol 3-phosphate (wild-type acyltransferase uses palmitoyl-CoA and oleoyl-CoA at comparable rates, recombinant mutant acyltransferase prefers oleoyl-CoA) [Cucurbita moschata]
Cloning: expression in Escherichia coli [Arabidopsis thaliana]; expression of wild-type and PCR-mutated cDNA in Escherichia coli [Cucurbita moschata]

Nishida, I.; Sugiura, M.; Enju, A.; Nakamura, M. A second gene for acyl-(acyl-carrier-protein): glycerol-3-phosphate acyltransferase in squash, Cucurbita moschata cv. Shirogikuza(*), codes for an oleate-selective isozyme: molecular cloning and protein purification studies (2000), Plant Cell Physiol., 41, 1381-1391.
Organisms: Cucurbita moschata
Protein: ATS1 (Q9FEP9), ATS1 (Q9FEQ0) (ATS1 (Q9FEP9): cv. Shirogikuza, CmATS1,2 encoding non-selective isoforms AT2 and AT3; ATS1 (Q9FEQ0): cv. Shirogikuza, CmATS1,1 encoding oleate-selective isozyme AT1)
Substrates and products: oleoyl-CoA + sn-glycerol 3-phosphate -> CoA + 1-oleoyl-sn-glycerol 3-phosphate (isoenzyme AT1, preferred over palmitoyl-CoA)
Specific activity: 10 µmol/min/mg (isoenzyme AT1, approx. value)
Source tissue: cotyledon
Subunits: x * 40500 + x * 40000 + x * 39500, isoenzyme AT1, SDS-PAGE, immunoblot
Molecular weight: 39500 Da (x * 40500 + x * 40000 + x * 39500, isoenzyme AT1, SDS-PAGE, immunoblot); 40000 Da (x * 40500 + x * 40000 + x * 39500, isoenzyme AT1, SDS-PAGE, immunoblot); 40500 Da (x * 40500 + x * 40000 + x * 39500, isoenzyme AT1, SDS-PAGE, immunoblot)
Purification: isoenzyme AT1, DEAE-Toyopearl, [acyl-carrier protein]-affinity chromatography, MonoP

Gonzalez-Baro, M.R.; Granger, D.A.; Coleman, R.A. Mitochondrial glycerol phosphate acyltransferase contains two transmembrane domains with the active site in the N-terminal domain facing the cytosol (2001), J. Biol. Chem., 276, 43182-43188.
Organisms: Rattus norvegicus
Localisation: mitochondrial outer membrane (N- and C-termini and the active site of acyltransferase face the cytosolic face of the outer mitochondrial membrane, proposed model for orientation); mitochondrion
Source tissue: liver
Cloning: transient expression of epitope-tagged acyltransferase in CHO K1 cells

Zheng, Z.; Zou, J. The initial step of the glycerolipid pathway: identification of glycerol 3-phosphate/dihydroxyacetone phosphate dual substrate acyltransferases in Saccharomyces cerevisiae (2001), J. Biol. Chem., 276, 41710-41716.
Organisms: Saccharomyces cerevisiae
Protein: SCT1 (P32784), GPT2 (P36148) (SCT1 (P32784): Gat2p; GPT2 (P36148): Gat1p)
Substrates and products: acyl-CoA + sn-glycerol 3-phosphate -> CoA + 1-acyl-sn-glycerol 3-phosphate (enzyme has both 3-glycerophosphate acyltransferase and dihydroxyacetone phosphate acyltransferase activity); oleoyl-CoA + sn-glycerol 3-phosphate -> CoA + 1-oleoyl-sn-glycerol 3-phosphate; oleoyl-CoA + sn-glycerol 3-phosphate -> CoA + 1-oleoyl-sn-glycerol 3-phosphate (low activity); palmitoleoyl-CoA + sn-glycerol 3-phosphate -> CoA + 1-palmitoleoyl-sn-glycerol 3-phosphate; palmitoyl-CoA + sn-glycerol 3-phosphate -> CoA + 1-palmitoyl-sn-glycerol 3-phosphate; palmitoyl-CoA + sn-glycerol 3-phosphate -> CoA + 1-palmitoyl-sn-glycerol 3-phosphate (preferred acyl-donor); stearoyl-CoA + sn-glycerol 3-phosphate -> CoA + 1-stearoyl-sn-glycerol 3-phosphate; stearoyl-CoA + sn-glycerol 3-phosphate -> CoA + 1-stearoyl-sn-glycerol 3-phosphate (low activity)
Cloning: expression in Escherichia coli

Mishra, S.; Kamisaka, Y. Purification and characterization of thiol-reagent-sensitive glycerol-3-phosphate acyltransferase from the membrane fraction of an oleaginous fungus (2001), Biochem. J., 355, 315-322.
Organisms: Umbelopsis ramanniana
Protein: var. angulispora
Substrates and products: acyl-CoA + sn-glycerol 3-phosphate -> CoA + 1-acyl-sn-glycerol 3-phosphate; myristoyl-CoA + sn-glycerol 3-phosphate -> CoA + 1-myristoyl-sn-glycerol 3-phosphate (20% of activity with oleoyl-CoA); n-dodecanoyl-CoA + sn-glycerol 3-phosphate -> CoA + 1-n-dodecanoyl-sn-glycerol 3-phosphate (very low activity); octanoyl-CoA + sn-glycerol 3-phosphate -> CoA + 1-n-octanoyl-sn-glycerol 3-phosphate (very low activity); oleoyl-CoA + sn-glycerol 3-phosphate -> CoA + 1-oleoyl-sn-glycerol 3-phosphate (best acyl-donor); palmitoyl-CoA + sn-glycerol 3-phosphate -> CoA + 1-palmitoyl-sn-glycerol 3-phosphate (20% of activity with oleoyl-CoA); stearoyl-CoA + sn-glycerol 3-phosphate -> CoA + 1-stearoyl-sn-glycerol 3-phosphate (20% of activity with oleoyl-CoA)
Metals and ions: Mn2+ (2.5 mM, 53% activation, 10 mM, 100% activation)
Activators (+): dioleoyl phosphatidic acid (very strong activation); dioleoyl phosphatidylserine (best phospholipid for activation); dithiothreitol (1 mM, 82% activation); Phospholipids (required for activity)
Inhibitors (-): 5,5'-dithiobis(2-nitro-benzoate) (1 mM, 77% inhibition); Ca2+ (5 mM, 70% inhibition); EDTA (1 mM, 79% inhibition); Mg2+ (5 mM, 75% inhibition); N-ethylmaleimide (5 mM, 79% inhibition); p-chloromercuribenzoate (1 mM, 64% inhibition)
KM: 0.015 mM for oleoyl-CoA; 0.025 mM for glycerol 3-phosphate
Specific activity: 1.45 µmol/min/mg
Localisation: membrane
Subunits: x * 45000, SS-PAGE
Molecular weight: 45000 Da (x * 45000, SS-PAGE)
pH optimum: 7
Purification: heparin-Sepharose, Yellow 86-Sepharose, Superdex 200, hydroxylapatite

Turnbull, A.P.; Rafferty, J.B.; Sedelnikova, S.E.; Slabas, A.R.; Schierer, T.P.; Kroon, J.T.M.; Simon, J.W.; Fawcett, T.; Nishida, I.; Murata, N.; Rice, D.W. Analysis of the Structure, substrate specificity, and mechanism of squash slycerol-3-Phosphate (1)-acyltransferase (2001), Structure, 9, 347-353.
Organisms: Cucurbita moschata

Slabas, A.R.; Kroon, J.T.M.; Scheirer, T.P.; Gilroy, J.S.; Hayman, M.; Rice, D.W.; Turnbull, A.P.; Rafferty, J.B.; Fawcett, T.; Simon, W.J. Squash Glycerol-3-phosphate (1)-Acyltransferase. Alteration of substrate selectivity and identification of arginine and lysine residues important in catalytic activity (2002), J. Biol. Chem., 277, 43918-43923.
Organisms: Arabidopsis thaliana, Cucurbita moschata, Elaeis guineensis
Substrates and products: oleoyl-CoA + sn-glycerol 3-phosphate -> CoA + 1-oleoyl-sn-glycerol 3-phosphate [Cucurbita moschata]; oleoyl-CoA + sn-glycerol 3-phosphate -> CoA + 1-oleoyl-sn-glycerol 3-phosphate (preferred over palmitoyl-CoA) [Arabidopsis thaliana]; palmitoyl-[acyl carrier protein] + sn-glycerol 3-phosphate -> holo-[acyl-carrier protein] + 1-palmitoylglycerol 3-phosphate [Cucurbita moschata]
KM: 0.0028 mM for oleoyl-ACP (L261F mutant acyltransferase) [Cucurbita moschata]; 0.003 mM for oleoyl-ACP [Cucurbita moschata]; 0.0034 mM for palmitoyl-[acyl carrier protein] [Cucurbita moschata]; 0.0092 mM for palmitoyl-[acyl carrier protein] (L261F mutant acyltransferase) [Cucurbita moschata]; 0.11 mM for glycerol 3-phosphate (L261F mutant acyltransferase, acyl-donor oleoyl-CoA) [Cucurbita moschata]; 0.117-0.143 mM for glycerol 3-phosphate (acyl donor palmitoyl-CoA) [Cucurbita moschata]; 0.12 mM for glycerol 3-phosphate (acyl donor oleoyl-CoA) [Cucurbita moschata]; 0.143 mM for glycerol 3-phosphate (acyl donor palmitoyl-CoA) [Cucurbita moschata]; 0.15 mM for glycerol 3-phosphate (L261F mutant acyltransferase, acyl-donor palmitoyl-CoA) [Cucurbita moschata]
Variants: E142A (no activity) [Cucurbita moschata]; H194S (79% of wild-type activity) [Cucurbita moschata]; K193S (no activity) [Cucurbita moschata]; L261F (90% of wild-type activity) [Cucurbita moschata]; L261F (change from a non-selective acyltransferase to an oleate-selective acyltransferase) [Cucurbita moschata]; L352F (change from a non-selective acyltransferase to an oleate-selective acyltransferase, 117% of wild-type activity) [Elaeis guineensis]; R235S (no activity) [Cucurbita moschata]; R237S (no activity) [Cucurbita moschata]; S331P (no change in acyl-donor selectivity) [Cucurbita moschata]; S331P (94% of wild-type activity) [Cucurbita moschata]; T141S (106% of wild-type activity) [Cucurbita moschata]

Hayman, M.W.; Fawcett, T.; Slabas, A.R. Kinetic mechanism and order of substrate binding for sn-glycerol-3-phosphate acyltransferase from squash (Cucurbita moschata) (2002), FEBS Lett., 514, 281-284.
Organisms: Arabidopsis thaliana, Cucurbita moschata
Reaction and mechanism: an acyl-CoA + sn-glycerol 3-phosphate = CoA + a 1-acyl-sn-glycerol 3-phosphate (reaction proceeds via a compulsory-ordered ternary with acyl-ACP binding before glycerol 3-phosphate) [Cucurbita moschata]
Substrates and products: acyl-CoA + sn-glycerol 3-phosphate -> CoA + 1-acyl-sn-glycerol 3-phosphate (very low activity with butanoyl-CoA and hexanoyl-CoA) [Cucurbita moschata]; acyl-[acyl-carrier protein] + sn-glycerol 3-phosphate -> acyl-carrier protein + 1-acyl-sn-glycerol 3-phosphate [Cucurbita moschata]
KM: 0.003-0.0034 mM for acyl-ACP (recombinant N-terminal truncated acyltransferase) [Cucurbita moschata]
Cloning: expression of N-terminal truncated enzyme in Escherichia coli, overexpression of wild-type acyltransferase in tobacco [Cucurbita moschata]; overexpression in tobacco [Arabidopsis thaliana]

Nishida, I.; Frentzen, M.; Ishizaki, O.; Murata, N. Purification of isomeric forms of acyl-[acyl-carrier-protein]:glycerol-3-phosphate acyltransferase from greening squash cotyledons (1987), Plant Cell Physiol., 28, 1071-1079.
Organisms: Cucurbita moschata, Escherichia coli
Protein: squash, isoenzymes AT1-3 [Cucurbita moschata]
Localisation: chloroplast (soluble) [Cucurbita moschata]; chloroplast stroma [Cucurbita moschata]; plasma membrane [Escherichia coli]
Source tissue: cotyledon [Cucurbita moschata]
Subunits: monomer (1 * 40000, isoenzymes AT2 and AT3, SDS-PAGE) [Cucurbita moschata]; monomer (1 * 30000, isoenzyme AT1, SDS-PAGE) [Cucurbita moschata]
Molecular weight: 30000 Da (isoenzyme AT1, gel filtration) [Cucurbita moschata]; 40000 Da (isoenzymes AT2 and AT3, gel filtration) [Cucurbita moschata]
Purification: isoenzyme AT1, [acyl-carrier protein]-affinity chromatography, anion-exchange column, isoenzymes AT2 and AT3, [acyl-carrier protein]-affinity chromatography, hydroxylapatite [Cucurbita moschata]

Tamada, T.; Feese, M.D.; Ferri, S.R.; Kato, Y.; Yajima, R.; Toguri, T.; Kuroki, R. Substrate recognition and selectivity of plant glycerol-3-phosphate acyltransferases (GPATs) from Cucurbita moschata and Spinacia oleracea (2004), Acta Crystallogr. Sect. D, 60, 13-21.
Organisms: Cucurbita moschata, Spinacia oleracea
Natural substrates and products: acyl-CoA + sn-glycerol 3-phosphate -> CoA + 1-acyl-sn-glycerol 3-phosphate (first committed step in biosynthesis of fatty acid biosynthesis, the enzyme is responsible for incorporation of saturated and unsaturated fatty-acyl chains into chloroplast membranes) [Spinacia oleracea, Cucurbita moschata]; the content of cis-unsaturated fatty acids in the plastidial phosphatidyl glycerol determines the degree of sensitivity to chilling, the higher it is the more tolerant are the plants to chilling, spinach is chilling-insensitive, while squash is chilling-sensitive, overview [Spinacia oleracea]; the content of cis-unsaturated fatty acids in the plastidial phosphatidyl glycerol determines the degree of sensitivity to chilling, the higher it is the more tolerant are the plants to chilling, squash is chilling-sensitive, overview [Cucurbita moschata]
Substrates and products: acyl-CoA + sn-glycerol 3-phosphate -> CoA + 1-acyl-sn-glycerol 3-phosphate [Spinacia oleracea, Cucurbita moschata]; substrate specificity of the chimeric mutant enzymes, overview [Spinacia oleracea]; substrate specificity of wild-type and chimeric mutant enzymes, overview [Cucurbita moschata]
Localisation: chloroplast (stroma) [Spinacia oleracea, Cucurbita moschata]
pH optimum: 7.4 (assay at) [Spinacia oleracea, Cucurbita moschata]
Temperature optimum: 25 °C (assay at) [Spinacia oleracea, Cucurbita moschata]
Crystal structure: purified recombinant native and selenomethionine-labeled wild-type and chimeric enzymes, 14 mg/ml protein in 20 mM sodium phosphate, pH 8.0, 4°C, hanging drop vapour diffusion method, crystallization solution contains 4-25% PEG 4000, 0.1 M ammonium acetate,10% v/v 2-propanolin 100 mM citrate, pH 5.6, X-ray diffraction structure determination and analysis at 1.55 A resolution [Cucurbita moschata]; recombinant chimeric enzyme, 14 mg/ml protein in 20 mM sodium phosphate, pH 8.0, 4°C, hanging drop vapour diffusion method, crystallization solution contains 4-25% PEG 4000, 0.1 M ammonium acetate,10% v/v 2-propanolin 100 mM citrate, pH 5.6, X-ray diffraction structure determination and analysis at 1.55 A resolution [Spinacia oleracea]
Cloning: expression of chimeric mature enzyme containing residues 128-187 from Spinacia oleracea and residues 1-127 from Cucurbita moscata, in Escherichia coli strain BL21(DE3) [Spinacia oleracea]; expression of native and selenomethionine-labeled wild-type and chimeric mature enzymes, the latter contains residues 128-187 from Spinacia oleracea and residues 1-127 from Cucurbita moscata, in Escherichia coli strain BL21(DE3) and a nonauxotrophic strain [Cucurbita moschata]
Purification: recombinant chimeric mature enzyme [Spinacia oleracea]; recombinant native and selenomethionine-labeled wild-type and chimeric mature enzymes by anio exchange chromatography [Cucurbita moschata]
Names used: glycerol-3-phosphate acyltransferase [Spinacia oleracea, Cucurbita moschata]; GPAT [Spinacia oleracea, Cucurbita moschata]

Lewin, T.M.; Wang, S.; Nagle, C.A.; Van Horn, C.G.; Coleman, R.A. Mitochondrial glycerol-3-phosphate acyltransferase-1 directs the metabolic fate of exogenous fatty acids in hepatocytes (2005), Am. J. Physiol., 288, E835-844.
Organisms: Rattus norvegicus
Natural substrates and products: acyl-CoA + sn-glycerol 3-phosphate -> CoA + 1-acyl-sn-glycerol 3-phosphate (the enzyme catalyzes the first and committed step in the synthesis of glycerophospholipids and TAG from sn-glycerol-3-phosphate)
Substrates and products: acyl-CoA + sn-glycerol 3-phosphate -> CoA + 1-acyl-sn-glycerol 3-phosphate
Metals and ions: Mg2+
Localisation: mitochondrion (mitochondrial isozyme)
Source tissue: hepatocyte
pH optimum: 7.5 (assay at)
Temperature optimum: 22 °C (assay at room temperature)
Cloning: overexpression of FLAG-tagged mitochondrial isozymes in HEK293 cells and in primary hepatocytes from fasted rats via adenovirus transfection system, leading to increased enzyme activity and incorporation of added oleate into triacylglycerol, the triacylgycerol is secreted from the recombinant hepatocytes if higher concentrated, phospholipid composition in hepatocytes, overview
Names used: glycerol-3-phosphate acyltransferase-1; mtGPAT

Kannan, L.; Knudsen, J.; Jolly, C.A. Aging and acyl-CoA binding protein alter mitochondrial glycerol-3-phosphate acyltransferase activity (2003), Biochim. Biophys. Acta, 1631, 12-16.
Organisms: Rattus norvegicus
Natural substrates and products: aging and acyl-CoA binding protein alter mitochondrial enzyme activity; oleoyl-CoA + sn-glycerol 3-phosphate -> CoA + 1-oleoyl-sn-glycerol 3-phosphate (high activity); palmitoyl-CoA + sn-glycerol 3-phosphate -> CoA + 1-palmitoyl-sn-glycerol 3-phosphate
Substrates and products: oleoyl-CoA + sn-glycerol 3-phosphate -> CoA + 1-oleoyl-sn-glycerol 3-phosphate; palmitoyl-CoA + sn-glycerol 3-phosphate -> CoA + 1-palmitoyl-sn-glycerol 3-phosphate (palmitoyl-CoA is preferred over oleoyl-CoA only in presence of albumin or acyl-CoA binding protein ACBP in young rat livers)
Metals and ions: DTT; Mg2+
Specific activity: activity in young and old livers in absence or presence of bovine serum albumin or acyl-CoA binding protein, overview
Localisation: microsome; mitochondrion (activity with palmitoyl-CoA is reduced in mitochondria of aged livers)
Source tissue: liver (young and old)
Names used: glycerol-3-phosphate acyltransferase; GPAT